succinoglycan biosynthesis protein ExoU
KEGG ortholog K16564
Symbol: exoU
EC: 2.4.-.-

Pathways:
  Exopolysaccharide biosynthesis (map00543)

Functional classification:
  KEGG Orthology (KO) > Brite Hierarchies > Protein families: metabolism > Glycosyltransferases
  Glycosyltransferases > Polysaccharide > Bacterial polysaccharide (excluding LPS)

Cross-references:
  COG: COG0463
  CAZy: GT2

References:
  Skorupska A et al. Rhizobial exopolysaccharides: genetic control and symbiotic functions. Microb Cell Fact 5:7 (2006) doi:10.1186/1475-2859-5-7
  Glucksmann MA et al. Genes needed for the modification, polymerization, export, and processing of succinoglycan by Rhizobium meliloti: a model for succinoglycan biosynthesis. J Bacteriol 175:7045-55 (1993) PMID:8226646
